C. sinensis inhibits the Nrf2, SLC7A11, and GPX4 activity of hepatocyte through the secretion of ESPs, promoting GSH depletion, iron overload, leading to lipid ROS accumulation, and facilitating ferroptosis
Hepatic ferroptosis induced by Clonorchis sinensis exacerbates liver fibrosis. Haoyang Zhang, et al. PLoS Negl Trop Dis. 2025 Jun;19(6). PMC12151476, F10

This results in elevated levels of pro-inflammatory cytokines IL-6, IL-12, IFN-γ, and TNF-α in mice. It also promotes the activation of the liver fibrosis signaling pathway TGF-β/Smad and further enhances liver fibrosis

Automatic matches of the figure's words to Homo sapiens gene names (unchecked): PTPRVP, SPESP1, SLC7A11, GPX4, GABPA, NFE2L2, TNF, IL6
